Organism: Salmonella choleraesuis (strain SC-B67)

Sub-pathway: XMP from xanthine
Step 1 of 1: Xanthine-guanine phosphoribosyltransferase, gene gpt (SCH_0318), UniProt Q57ST7, EC 2.4.2.-, 2.4.2.22
  guanine + 5-phospho-alpha-D-ribose 1-diphosphate => GMP + diphosphate [RHEA:25424]
  xanthine + 5-phospho-alpha-D-ribose 1-diphosphate => XMP + diphosphate [RHEA:10800]
  hypoxanthine + 5-phospho-alpha-D-ribose 1-diphosphate => IMP + diphosphate [RHEA:17973]
  Cofactors: Mg(2+)
  Location: Cell inner membrane; Peripheral membrane protein
  Function: Purine salvage pathway enzyme that catalyzes the transfer of the ribosyl-5-phosphate group from 5-phospho-alpha-D-ribose 1-diphosphate (PRPP) to the N9 position of the 6-oxopurines guanine and xanthine to form the corresponding ribonucleotides GMP (guanosine 5'-monophosphate) and XMP (xanthosine 5'-monophosphate), with the release of PPi. To a lesser extent, also acts on hypoxanthine.
  Evidence for the pathway: by sequence model

Pathway: XMP biosynthesis via salvage pathway (purine metabolism) in Salmonella choleraesuis (strain SC-B67).
